Reaction: S-Adenosyl-L-methionine + dTDP-L-olivose <-> H+ + S-Adenosyl-L-homocysteine + dTDP-L-oleandrose (SABIO-RK)